Type: protein
Organism: Homo sapiens

Curated causal relations that act on it:
ZEB2 (Zinc finger E-box-binding homeobox 2) represses the expression of [this protein] by transcriptional regulation.
  Evidence (PMID 16314317; Homo sapiens): SIP1/ZEB2 is a member of the δEF-1 family of two-handed zinc finger nuclear factors. Here, we show that expression of SIP1 in human epithelial cells results in a clear morphological change from an epithelial to a mesenchymal phenotype. Induction of this epithelial dedifferentiation was accompanied by repression of several cell junctional proteins, with concomitant repression of their mRNA levels. The expression of these transcription factors is associated with epithelial mesenchymal transitions (EMT) during development. we could demonstrate physical interaction at the chromatin level between SIP1 and the promoter regions of E-cadherin, plakophilin 2, connexin 26 and ZO-3, all of which contain SIP1-binding sites. Hence, we have to conclude that E-cadherin and other junctional genes are simultaneously downregulated as part of the SIP1 driven reprogramming during EMT.

Regulated entity: TJP3
Identifier: O95049
Protein name: Tight junction protein ZO-3